Organism: Homo sapiens

Regulation collected from pathway and interaction resources:
- Transcription factors without a cited paper, each regulates transcription of [this gene product]: E2F1 [PAZAR, RegNetwork, TRED, DoRothEA confidence A]
- Binding partners, no direction known: LNX1 [HuRI, IntAct; PMID 25416956, 32296183]; TACC1 [HuRI, IntAct; PMID 21516116, 25416956]

Intercellular roles and location: intracellular

Target: MEMO1
Identifier: Q9Y316
Protein name: Protein MEMO1